# 1,2,3,7,8,9-Hexachlorodibenzodioxin
KEGG compound C18102
Also called: 1,2,3,7,8,9-Hexachlorodibenzo-p-dioxin; 1,2,3,7,8,9-HxCDD; PCDD 70

## Properties
  Formula: C12H2Cl6O2
  Exact mass: 387.8186
  Mol weight: 390.85

## Pathways
  Dioxin degradation (map00621)

## Classification
  Endocrine disrupting compounds > Dioxins and dioxin-like compounds > PCDDs

## Cross-references
  CAS: 19408-74-3
  PubChem: 96024319
  NIKKAJI: J34.851A
